Curated chemical-gene interactions, Comparative Toxicogenomics Database
Organism: Homo sapiens

The compound results in decreased expression of protein:
- AP5M1, BCL2, BID, CASP3, CASP9, CDK2 (PMID 34116102)

The compound results in decreased phosphorylation of protein:
- PLCG2, SYK (PMID 15613018)

Interactions in context:
- 2-(4-morpholinyl)-8-phenyl-4H-1-benzopyran-4-one inhibits the reaction [the compound inhibits the reaction [Glucose results in decreased phosphorylation of AKT1 protein]] (PMID 32602595)
- the compound inhibits the reaction [Glucose results in decreased phosphorylation of AKT1 protein] (PMID 32602595)
- 2-(4-morpholinyl)-8-phenyl-4H-1-benzopyran-4-one inhibits the reaction [the compound inhibits the reaction [Glucose results in increased expression of BAX protein]] (PMID 32602595)
- the compound inhibits the reaction [Glucose results in increased expression of BAX protein] (PMID 32602595)
- 2-(4-morpholinyl)-8-phenyl-4H-1-benzopyran-4-one inhibits the reaction [the compound inhibits the reaction [Glucose results in decreased expression of BCL2 protein]] (PMID 32602595)
- the compound inhibits the reaction [Glucose results in decreased expression of BCL2 protein] (PMID 32602595)
- 2-(4-morpholinyl)-8-phenyl-4H-1-benzopyran-4-one inhibits the reaction [the compound inhibits the reaction [Glucose results in increased activity of CAT protein]] (PMID 32602595)
- the compound inhibits the reaction [Glucose results in increased activity of CAT protein] (PMID 32602595)
- 2-(4-morpholinyl)-8-phenyl-4H-1-benzopyran-4-one inhibits the reaction [the compound inhibits the reaction [Glucose results in decreased expression of HMOX1 protein]] (PMID 32602595)
- the compound inhibits the reaction [Glucose results in decreased expression of HMOX1 protein] (PMID 32602595)
- 2-(4-morpholinyl)-8-phenyl-4H-1-benzopyran-4-one inhibits the reaction [the compound inhibits the reaction [Glucose results in decreased expression of NFE2L2 protein]] (PMID 32602595)
- the compound inhibits the reaction [Glucose results in decreased expression of NFE2L2 protein] (PMID 32602595)
- the compound inhibits the reaction [SLC5A1 protein results in increased uptake of methylglucoside] (PMID 17495124)

Effects on cell and tissue processes:
- 2-(4-morpholinyl)-8-phenyl-4H-1-benzopyran-4-one inhibits the reaction [the compound inhibits the reaction [Glucose results in increased apoptotic process]], in Myocytes, Cardiac, Cell Line, Transformed (PMID 32602595)
- the compound inhibits the reaction [Glucose results in increased apoptotic process], in Myocytes, Cardiac, Cell Line, Transformed (PMID 32602595)
- the compound results in increased apoptotic process, in HeLa Cells (PMID 34116102)
- 2-(4-morpholinyl)-8-phenyl-4H-1-benzopyran-4-one inhibits the reaction [the compound inhibits the reaction [Glucose results in decreased cellular metabolic process]], in Myocytes, Cardiac, Cell Line, Transformed (PMID 32602595)
- the compound inhibits the reaction [Glucose results in decreased cellular metabolic process], in Myocytes, Cardiac, Cell Line, Transformed (PMID 32602595)
- the compound results in decreased cellular metabolic process, in HeLa Cells (PMID 34116102)
- the compound results in decreased collagen-activated tyrosine kinase receptor signaling pathway, in Blood Platelets (PMID 15613018)
- 2-(4-morpholinyl)-8-phenyl-4H-1-benzopyran-4-one inhibits the reaction [the compound inhibits the reaction [Glucose results in increased cysteine-type endopeptidase activity involved in apoptotic process]], in Myocytes, Cardiac, Cell Line, Transformed (PMID 32602595)
- the compound inhibits the reaction [Glucose results in increased cysteine-type endopeptidase activity involved in apoptotic process], in Myocytes, Cardiac, Cell Line, Transformed (PMID 32602595)
- [the compound affects mitotic cell cycle process] which results in decreased G0 to G1 transition, in HeLa Cells (PMID 34116102)
- [the compound affects mitotic cell cycle process] which results in increased G2/M transition of mitotic cell cycle, in HeLa Cells (PMID 34116102)
- 2-(4-morpholinyl)-8-phenyl-4H-1-benzopyran-4-one inhibits the reaction [the compound inhibits the reaction [Glucose results in increased glutathione peroxidase activity]], in Myocytes, Cardiac, Cell Line, Transformed, Intracellular Space (PMID 32602595)
- the compound inhibits the reaction [Glucose results in increased glutathione peroxidase activity], in Myocytes, Cardiac, Cell Line, Transformed, Intracellular Space (PMID 32602595)
- 2-(4-morpholinyl)-8-phenyl-4H-1-benzopyran-4-one inhibits the reaction [the compound inhibits the reaction [[Glucose affects lipid catabolic process] which results in increased abundance of Malondialdehyde]], in Myocytes, Cardiac, Cell Line, Transformed (PMID 32602595)
- the compound inhibits the reaction [[Glucose affects lipid catabolic process] which results in increased abundance of Malondialdehyde], in Myocytes, Cardiac, Cell Line, Transformed (PMID 32602595)
- the compound affects mitotic cell cycle process, in HeLa Cells (PMID 34116102)
- [the compound affects mitotic cell cycle process] which affects mitotic S phase, in HeLa Cells (PMID 34116102)
- the compound results in decreased positive regulation of platelet aggregation, in Blood Platelets (PMID 15613018)
- 2-(4-morpholinyl)-8-phenyl-4H-1-benzopyran-4-one inhibits the reaction [the compound inhibits the reaction [[Glucose affects reactive oxygen species metabolic process] which results in increased abundance of Reactive Oxygen Species]], in Myocytes, Cardiac, Cell Line, Transformed, Intracellular Space (PMID 32602595)
- the compound inhibits the reaction [[Glucose affects reactive oxygen species metabolic process] which results in increased abundance of Reactive Oxygen Species], in Myocytes, Cardiac, Cell Line, Transformed, Intracellular Space (PMID 32602595)
- 2-(4-morpholinyl)-8-phenyl-4H-1-benzopyran-4-one inhibits the reaction [the compound inhibits the reaction [Glucose results in increased superoxide dismutase activity]], in Myocytes, Cardiac, Cell Line, Transformed, Intracellular Space (PMID 32602595)
- the compound inhibits the reaction [Glucose results in increased superoxide dismutase activity], in Myocytes, Cardiac, Cell Line, Transformed, Intracellular Space (PMID 32602595)

Compound: spiraeoside (MeSH C080613)
